Text mining of the figure suggests these Homo sapiens genes: INS, SRC, RPTOR, TBCD, MTOR, FASN, HMGCR, CFTR, ADIPOQ, MLYCD, EEF2, ADRB3, NOS3, IRS2, CPT2, LIPE, PRKAR2B, SLC2A4, ADRA1A, AKT2, INSR, EEF2K, GYS1, PFKFB3
Text mining of the figure suggests these Mus musculus genes: Src, Rptor, Tbcd, Mtor, nd, Fasn, Hmgcr, Cftr, Adipoq, Mlycd, Prkag2, Eef2, Adrb3, Nos3, Irs2, Cpt2, Lipe, Prkar2b, Slc2a4, Crtc2, Adra1a, Akt2, Insr, Eef2k, Gys1, Pfkfb3

Caption: (A) Canonical pathway; and (B) heat map of the genes related to the AMP-activated protein kinase (AMPK) signaling pathway in epididymal white adipose tissue (eWAT) of diet-induced obese C57BL/6J mice treated with green tea extract for 12 weeks. ND, normal diet, AIN-93G; HFD, high-fat diet, 60% kcal from fat; GT, green tea extract, 0.25% w/w. The significant pathways and functions were obtained via Ingenuity Pathway Analysis (IPA).
Paper: Effect of Green Tea Extract on Systemic Metabolic Homeostasis in Diet-Induced Obese Mice Determined via RNA-Seq Transcriptome Profiles. Ji-Young Choi, et al. Nutrients. 2016 Oct;8(10):640. PMC5084027, F4
Pathway figure: AMP-activated protein kinase (AMPK) signaling pathway
